Automatic matches of the figure's words to Homo sapiens gene names (unchecked): NACA2, EGFR, SRC

Caption: (a) Pharmacological activities of cardiotonic steroids such as ouabain. Pharmacological levels of ouabain inhibit the Na,K-ATPase to such an extent that intracellular Na+ increases, which, in turn, raises intracellular Ca2+ through the Na+/Ca2+ exchanger. The increase in Ca2+ then increases vascular muscle contraction. Physiological levels of endogenous ligands, which raise the concentration of intracellular Na+ and thus Ca2+, would be expected to act similarly. These concentrations of ouabain would also activate Na,K-ATPase-mediated signaling pathways. (b) Stress, volume, pregnancy. The effect of physiological levels of endogenous ouabain or ouabain-like compounds. With physiological levels of endogenous ligand such as endogenous ouabain or marinobufagenin, only the signaling pathway may be activated, as only a few molecules of Na,K-ATPase are needed to bind to the ligand as signaling responses are amplified. As only a few molecules of Na,K-ATPase are inhibited, this binding is unlikely to raise intracellular Na+ levels sufficiently to increase intracellular Ca2+ and activate vascular contraction. Still possible is that local concentrations of Na+ increase sufficiently with low levels of endogenous Na,K-ATPase ligands to alter vascular tone, as described (–).
Paper: The Physiological Significance of the Cardiotonic Steroid/Ouabain-Binding Site of the Na,K-ATPase. Jerry B Lingrel. Annu Rev Physiol. ;72:395-412. PMC3079441, F3
Pathway figure: Pharmacological activities of cardiotonic steroids such as ouabain
